Automatic matches of the figure's words to Homo sapiens gene names (unchecked): GGT1, NAFLD1, HLA-DRB1

Caption: Conditional probability and local structure extracted from the simplified network, for calculating the indirect effect of this specific pathway (NAFLD, GGT1, GGT2, dyslipidemia, hypertension and MetS). The numbers ‘1’ and ‘2’ associated with the variables denote the status at baseline and at the end of follow-up, respectively.
Paper: Identification of reciprocal causality between non-alcoholic fatty liver disease and metabolic syndrome by a simplified Bayesian network in a Chinese population. Yongyuan Zhang, et al. BMJ Open. 2015;5(9):e008204. PMC4593152, F4
Pathway figure: Conditional probability and local structure extracted from the simplified network, for calculating the indirect effect of this specific pathway (NAFLD, GGT1, GGT2, dyslipidemia, hypertension and MetS)
